Curated chemical-gene interactions, Comparative Toxicogenomics Database
Organism: organism not stated

The compound results in decreased activity of protein:
- ACHE (PMID 27238725)

Compound: Benzenaminium, 4,4'-(3-oxo-1,5-pentanediyl)bis(N,N-dimethyl-N-2-propenyl-), Dibromide (MeSH D002093)
